One subsystem of iEC1368_DH5a, a genome-scale metabolic model of Escherichia coli DH5[alpha]: 23 reactions and 24 genes.
The model file names no subsystems; reactions are grouped by the subsystem or pathway that their identifiers have in BiGG, VMH, KEGG or MetaCyc, so a group may be only a fragment of its pathway.

1. 3-deoxy-D-arabino-heptulosonate 7-phosphate synthetase, EC 2.5.1.54
   D-Erythrose 4-phosphate + H2O + Phosphoenolpyruvate => 2-Dehydro-3-deoxy-D-arabino-heptonate 7-phosphate + Phosphate  (cytosol)
   Genes: AroF [locus_292] or AroG [locus_44] or AroH [locus_683]

2. 3-dehydroquinate synthase, EC 4.2.3.4
   2-Dehydro-3-deoxy-D-arabino-heptonate 7-phosphate => 3-Dehydroquinate + Phosphate  (cytosol)
   Genes: AroB [locus_2653]

3. 3-dehydroquinate dehydratase, irreversible, EC 4.2.1.10
   3-Dehydroquinate => 3-Dehydroshikimate + H2O  (cytosol)
   Genes: AroD [locus_695]

4. Shikimate dehydrogenase, EC 1.1.1.25, 1.1.1.282
   3-Dehydroshikimate + H+ + NADPH <=> NADP+ + Shikimate  (cytosol)
   Genes: YdiB [locus_696] or AroE [locus_3734]

5. Shikimate kinase, EC 2.7.1.71
   ATP + Shikimate => ADP + H+ + Shikimate 5-phosphate  (cytosol)
   Genes: AroK [locus_2652] or AroL [locus_2262]

6. 3-phosphoshikimate 1-carboxyvinyltransferase, EC 2.5.1.19
   Phosphoenolpyruvate + Shikimate 5-phosphate <=> 5-O-(1-Carboxyvinyl)-3-phosphoshikimate + Phosphate  (cytosol)
   Genes: AroA [locus_203]

7. Chorismate synthase, EC 4.2.3.5
   5-O-(1-Carboxyvinyl)-3-phosphoshikimate => Chorismate + Phosphate  (cytosol)
   Genes: AroC [locus_878]

8. Anthranilate synthase, EC 4.1.3.27
   Chorismate + L-Glutamine => Anthranilate + L-Glutamate + H+ + Pyruvate  (cytosol)
   Genes: TrpD [locus_3188] and TrpE [locus_3189]

9. Acetyl-CoA:anthranilate acetyltransferase
   Acetyl-CoA + Anthranilate => N-Acetylanthranilate + CoA  (cytosol)
   Genes: NhoA [locus_3938]

10. Anthranilate phosphoribosyltransferase, EC 2.4.2.18
   Anthranilate + 5-Phospho-alpha-D-ribose 1-diphosphate => Diphosphate + N-(5-Phospho-D-ribosyl)anthranilate  (cytosol)
   Genes: TrpD [locus_3188]

11. Phosphoribosylanthranilate isomerase (irreversible), EC 5.3.1.24
   N-(5-Phospho-D-ribosyl)anthranilate => 1-(2-Carboxyphenylamino)-1-deoxy-D-ribulose 5-phosphate  (cytosol)
   Genes: TrpC [locus_3187]

12. Indole-3-glycerol-phosphate synthase, EC 4.1.1.48
   1-(2-Carboxyphenylamino)-1-deoxy-D-ribulose 5-phosphate + H+ => C'-(3-Indolyl)-glycerol 3-phosphate + CO2 + H2O  (cytosol)
   Genes: TrpC [locus_3187]

13. Tryptophan synthase (indoleglycerol phosphate), EC 4.2.1.20
   C'-(3-Indolyl)-glycerol 3-phosphate + L-Serine => Glyceraldehyde 3-phosphate + H2O + L-Tryptophan  (cytosol)
   Genes: TrpA [locus_3185] and TrpB [locus_3186]

14. Tryptophanase (L-tryptophan), EC 4.1.99.1
   H2O + L-Tryptophan <=> Indole + Ammonium + Pyruvate  (cytosol)
   Genes: TnaA [locus_1841]

15. Tryptophan synthase (indole), EC 4.2.1.122, 4.2.1.20
   Indole + L-Serine => H2O + L-Tryptophan  (cytosol)
   Genes: TrpA [locus_3185] and TrpB [locus_3186]

16. Tryptophan synthase (indoleglycerol phosphate), EC 4.1.2.8, 4.2.1.20
   C'-(3-Indolyl)-glycerol 3-phosphate => Glyceraldehyde 3-phosphate + Indole  (cytosol)
   Genes: TrpA [locus_3185] and TrpB [locus_3186]

17. Phenylalanine transaminase, EC 2.6.1.57, 2.6.1.5, 2.6.1.9, 2.6.1.1
   2-Oxoglutarate + L-Phenylalanine <=> L-Glutamate + Phenylpyruvate  (cytosol)
   Genes: TyrB [locus_1074] or AspC [locus_223] or IlvE [locus_3169]

18. Tyrosine transaminase, EC 2.6.1.57, 2.6.1.5, 2.6.1.9, 2.6.1.1
   2-Oxoglutarate + L-Tyrosine <=> 3-(4-Hydroxyphenyl)pyruvate + L-Glutamate  (cytosol)
   Genes: TyrB [locus_1074] or AspC [locus_223]

19. Chorismate mutase, EC 5.4.99.5
   Chorismate => Prephenate  (cytosol)
   Genes: PheA [locus_290] or TyrA [locus_291]

20. Prephenate dehydrogenase, EC 1.3.1.12
   NAD+ + Prephenate => 3-(4-Hydroxyphenyl)pyruvate + CO2 + NADH  (cytosol)
   Genes: TyrA [locus_291]

21. Prephenate dehydratase, EC 4.2.1.91, 4.2.1.51
   H+ + Prephenate => CO2 + H2O + Phenylpyruvate  (cytosol)
   Genes: PheA [locus_290]

22. Quinate dehydrogenase, EC 1.1.1.24, 1.1.1.282
   NAD+ + Quinate <=> 3-Dehydroquinate + 2 H+ + NADH  (cytosol)
   Genes: YdiB [locus_696]

23. Phospho-L-tyrosine phosphatase (periplasmic)
   H2O + Phosphotyrosine => Phosphate + L-Tyrosine  (periplasm)
   Genes: AphA [locus_1076]

Genes: NhoA, TrpD, TrpE, PheA, TyrA, AroC, AroF, AroG, AroH, AroB, AroD, TrpC, TyrB, AspC, IlvE, YdiB, AroA, AroE, AroK, AroL, AphA, TnaA, TrpA, TrpB

Subsystem: Tyrosine, Tryptophan, and Phenylalanine Metabolism